MNXR103988: RE3629

Reaction: acetyl-CoA + S-[2-carboxy-1-(1 H-imidazol-4-yl)ethyl]-L-cysteine = N-acetyl-S-[2-carboxy-1-(1 H-imidazol-4-yl)ethyl]-L-cysteine + H(+) + CoA
Mass and charge balanced.
Compounds:
- acetyl-CoA (MNXM1104266; chebi:57288), C23H34N7O17P3S, charge -4, SMILES CC(=O)SCCNC(=O)CCNC(=O)[C@H](O)C(C)(C)COP(=O)([O-])OP(=O)([O-])OC[C@H]1O[C@@H](N2C=NC3=C2N=CN=C3N)[C@H](O)[C@@H]1OP(=O)([O-])[O-]
- S-[2-carboxy-1-(1 H-imidazol-4-yl)ethyl]-L-cysteine (MNXM165124; biggM:CE2089), C9H12N3O4S, charge -1, SMILES N[C@H](CSC(CC(=O)[O-])C1=CN=CN1)C(=O)O
- N-acetyl-S-[2-carboxy-1-(1 H-imidazol-4-yl)ethyl]-L-cysteine (MNXM168488; biggM:CE2088), C11H13N3O5S, charge -2, SMILES CC([O-])=N[C@H](CSC(CC(=O)[O-])C1=CN=CN1)C(=O)O
- H(+) (MNXM1; mnx:PROTON), H, charge 1, SMILES [H+]
- CoA (MNXM727276; chebi:57287), C21H32N7O16P3S, charge -4, SMILES CC(C)(COP(=O)([O-])OP(=O)([O-])OC[C@H]1O[C@@H](N2C=NC3=C2N=CN=C3N)[C@H](O)[C@@H]1OP(=O)([O-])[O-])[C@@H](O)C(=O)NCCC(=O)NCCS

The same reaction in each source database:
- BiGG RE3629C (RE3629): Coenzyme A + H+ + N-acetyl-S-[2-carboxy-1-(1 H-imidazol-4-yl)ethyl]-L-cysteine = Acetyl-CoA + S-[2-carboxy-1-(1 H-imidazol-4-yl)ethyl]-L-cysteine
- VMH RE3629C: Acetyl-CoA + S-[2-carboxy-1-(1 H-imidazol-4-yl)ethyl]-L-cysteine => h + Coenzyme A + N-acetyl-S-[2-carboxy-1-(1 H-imidazol-4-yl)ethyl]-L-cysteine
